3-Ketoglutaryl-ACP-methyl-ester (cpd22027) in ModelSEED biochemistry

formula C20H32N3O12PR2S, charge 0; SMILES *[NH2+][C@@H](COP(=O)([O-])OCC(C)(C)[C@@H](O)C(=O)NCCC(=O)NCCSC(=O)CC(=O)CC(=O)OC)C(*)=O

Synonyms: a 3-ketoglutaryl-[acp] methyl ester; a 3-ketoglutaryl-[acyl-carrier-protein] methyl ester; a 3-oxo-glutaryl-[acp] methyl ester; a 3-oxoglutaryl-[acp] methyl ester

MetaCyc 3-Ketoglutaryl-ACP-methyl-ester

Formed in:
- Malonyl-acyl-carrierprotein- + Malonyl-CoA methyl ester <=> CoA + CO2 + 3-Ketoglutaryl-ACP-methyl-ester (rxn21856, EC 2.3.1.180)
- Malonyl-acyl-carrierprotein- + Malonyl-acp-methyl-ester <=> CO2 + ACP + 3-Ketoglutaryl-ACP-methyl-ester (rxn47768)
Consumed in:
- NADPH + H+ + 3-Ketoglutaryl-ACP-methyl-ester <=> NADP + 3-Hydroxyglutaryl-ACP-methyl-ester (rxn21857, EC 1.1.1.100)